Caption: Optimization approaches for PTM network extraction. Top: The prize‐collecting Steiner tree (PCST) as implemented by Tuncbag et al. uses non‐directional quantitative data on protein level. The data are mapped to a network of prior knowledge, which can have edge costs according to the confidence in each reported interaction. The algorithm then finds a subnetwork with maximal data coverage and minimal edge costs. Additional nodes in the solution that were not part of the input data are called Steiner nodes. Middle: PHONEMeS uses phosphoproteomic data and a list of perturbed kinases and combines this with a PKN that includes kinase–phosphosite interactions. Integer linear programming is used to find a minimal subnetwork that connects targets to regulated sites. Bottom: Temporal pathway synthesizer (TPS) requires a time series of phosphoproteomic data. First, an undirected network topology is determined from the maximum fold change of each phosphoprotein using the PCST algorithm. Then, temporal constraints are compiled from the full time series data to infer a space of directed networks that are in accordance with the topology and the data. The final solution is the union of all these models
Paper: Computational Approaches for Pathway‐Centric Analysis of Protein Post‐Translational Modifications. Julian Müller, et al. Proteomics. 2025 Oct 18;25(21-22). PMC12645814, F3
Pathway figure: Optimization approaches for PTM network extraction
